Coenzyme F420 biosynthesis in Ferroglobus placidus (strain DSM 10642 / AEDII12DO)

Class: Cofactor biosynthesis

Member: 2-phospho-L-lactate guanylyltransferase, gene cofC (Ferp_1821), UniProt D3RZQ1, EC 2.7.7.68
  (2S)-2-phospholactate + GTP + H(+) = (2S)-lactyl-2-diphospho-5'-guanosine + diphosphate [RHEA:63424]
  Evidence for the pathway: by sequence model
